Caption: Schematic diagram illustrating different types of autophagy. Autophagy has been divided into three processes: microautophagy, chaperone-mediated autophagy (CMA), and macroautophagy in which intracellular materials are delivered to lysosomes. (a) Microautophagy is a cellular process where cytoplasmic material is directly engulfed into lysosomes or vacuoles through membrane invagination for degradation. It is a distinct form of autophagy, in which the cells recycle and clear out damaged or unwanted components. It involves the direct invagination of the lysosomal membrane to engulf cytosolic cargo, whereas (b) CMA is a selective protein degradation pathway where proteins are targeted for lysosomal degradation. The KFERQ sequence is a specific amino acid sequence that serves as a signal for CMA. Proteins containing this motif are recognized by heat shock protein 70 (Hsc70). KFERQ is a pentapeptide sequence (Lys-Phe-Glu-Arg-Gln) found in certain proteins that acts as a signal for chaperone-mediated autophagy (CMA). The heat shock cognate protein 70 (HSC70) binds to the KFERQ motif, initiating the process. The HSC70-substrate complex then interacts with the lysosome-associated membrane protein 2A (LAMP2A), a receptor on the lysosomal membrane, allowing the protein to be translocated into the lysosome for degradation. The CMA is a significant pathway for protein turnover. Unlike other forms of autophagy that degrade bulk cellular material, CMA targets specific proteins for degradation. (c) Whereas in macroautophagy, the formation of double-membrane bound structures known as autophagosomes (dead cellular components, cargos) contains cytoplasmic materials and delivers them into lysosomes for breakdown by lysosomal enzymes (hydrolase). ATG proteins are the molecular machinery that drives macroautophagy. Enabling cells to remove unwanted cellular components, recycle nutrients, and maintain cellular homeostasis. The formation of macroautophagy process and ATG proteins in mammalian cells: The macroautophagy process involves autophagy-related proteins (ATG). Once phagophore is formed, ATG4 cleaves LC3 to form LC3-I (microtubule-associated 1 protein light chain) during autophagy, and LC3-I binds with phosphatidylethanolamine (PE) to form LC3-II. The Elongation of the autophagosome is mediated by two step conjugated systems, ATG12–ATG5–ATG16L, and LC3–PE. After autophagy vesicles are formed, the mature autophagosome fuses with a lysosome to generate an autolysosome, where sequestered molecules and organelles are degraded
Paper: Dynamics of autophagy in response to high linear energy transfer radiation and cancer. Mitu Lal, et al. Korean J Clin Oncol. 2025 Dec;21(3). PMC12784153, F2
Pathway figure: Schematic diagram illustrating different types of autophagy
